Curated chemical-gene interactions, Comparative Toxicogenomics Database
Organism: Cricetulus griseus

The compound results in increased expression of mRNA:
- COX2 (PMID 10699469)

Interactions in context:
- COX2 protein affects the susceptibility to the compound (PMID 10699469)
- Sodium Azide inhibits the reaction [COX2 protein affects the susceptibility to the compound] (PMID 10699469)
- [the compound results in decreased susceptibility to the compound] inhibits the reaction [Mitomycin results in increased expression of TP53 protein mutant form] (PMID 16598767)
- [the compound results in decreased susceptibility to the compound] which affects the localization of and results in decreased activity of TP53 protein mutant form (PMID 16598767)

Effects on cell and tissue processes:
- [the compound results in decreased susceptibility to the compound] which results in decreased positive regulation of DNA damage response, signal transduction by p53 class mediator, in Lung, Cell Line (PMID 16598767)

Compound: Methotrexate (MeSH D008727)
